STATH (Homo sapiens): relations recorded in Comparative Toxicogenomics Database
Gene-to-gene relations here were derived automatically, often by joining two papers through a shared chemical. They need not mean that one gene acts on the other.

STATH is affected by Arsenic Trioxide [PMID 15761015]; CGP 52608 [PMID 28238834]; aluminium oxide [PMID 19464052]; benzo[a]pyrene [PMID 27901495]; bisphenol A [PMID 31601247]; cadmium atom [PMID 35301059]; potassium dichromate [PMID 23718831].
STATH is in a complex with RORA.